Organism: Homo sapiens
Type: enzyme
EC: 2.7.11.25
Location: Cytoplasm
General function: Involved in protein kinase activity
Specific function: Lymphotoxin beta-activated kinase which seems to be exclusively involved in the activation of NF-kappa-B and its transcriptional activity. Induces the processing of NF-kappa- B2/P100. Could act in a receptor-selective manner
Domains: Pkinase (PF00069)

## Associated metabolites
Adenosine triphosphate; ADP

## Gene Ontology
Function: protein kinase activity; protein serine/threonine kinase activity; atp binding; adenyl ribonucleotide binding; adenyl nucleotide binding; purine nucleoside binding; nucleoside binding; kinase activity; transferase activity, transferring phosphorus-containing groups; transferase activity; binding; catalytic activity
Process: protein amino acid phosphorylation; phosphorylation; phosphate metabolic process; phosphorus metabolic process; cellular metabolic process; metabolic process

## References
PMID 15489334, PMID 17344846, PMID 9020361, PMID 12874243, PMID 12853971, PMID 15173580, PMID 15951441, PMID 20682767

Protein: Mitogen-activated protein kinase kinase kinase 14 (gene MAP3K14, UniProt Q99558, HMDBP01177, locus 17q21); also called HsNIK, NF-kappa-beta-inducing kinase, Serine/threonine-protein kinase NIK